1,2,4-triazole
Rattus norvegicus, Comparative Toxicogenomics Database, MeSH C045575

Interactions in context:
- 1,2,4-triazole analog inhibits the reaction [[Diethylnitrosamine co-treated with Carbon Tetrachloride] results in increased expression of AFP protein] (PMID 28693887)
- 1,2,4-triazole analog inhibits the reaction [[Diethylnitrosamine co-treated with Carbon Tetrachloride] results in increased expression of EPHB4 protein] (PMID 28693887)
- 1,2,4-triazole analog inhibits the reaction [[Diethylnitrosamine co-treated with Carbon Tetrachloride] results in increased activity of GPT protein] (PMID 28693887)
- 1,2,4-triazole analog inhibits the reaction [[Diethylnitrosamine co-treated with Carbon Tetrachloride] results in increased expression of VEGFA protein] (PMID 28693887)

Effects on cell and tissue processes:
- 1,2,4-triazole analog inhibits the reaction [[Diethylnitrosamine co-treated with Carbon Tetrachloride] results in increased angiogenesis], in Liver (PMID 28693887)
- 1,2,4-triazole analog inhibits the reaction [[Diethylnitrosamine co-treated with Carbon Tetrachloride] results in decreased glutathione biosynthetic process], in Liver (PMID 28693887)
- 1,2,4-triazole analog inhibits the reaction [[Diethylnitrosamine co-treated with Carbon Tetrachloride] results in increased L-aspartate:2-oxoglutarate aminotransferase activity], in Serum (PMID 28693887)
- 1,2,4-triazole analog inhibits the reaction [[Diethylnitrosamine co-treated with Carbon Tetrachloride] results in increased lipid catabolic process], in Liver (PMID 28693887)
- 1,2,4-triazole analog results in increased lipid oxidation, in Serum (PMID 30368973)
- 1,2,4-triazole analog results in increased lipid oxidation, in Liver (PMID 30368973)
- [1,2,4-triazole analog results in increased lipid oxidation] which results in increased abundance of Malondialdehyde, in Serum (PMID 30368973)
- [1,2,4-triazole analog results in increased lipid oxidation] which results in increased abundance of Malondialdehyde, in Liver (PMID 30368973)
- 1,2,4-triazole analog results in increased negative regulation of cell population proliferation, in HT29 Cells (PMID 30368973)
- 1,2,4-triazole analog affects vitamin A metabolic process, in Liver (PMID 30368973)
- 1,2,4-triazole analog affects vitamin A metabolic process, in Serum (PMID 30368973)
- [1,2,4-triazole analog affects vitamin A metabolic process] which results in decreased abundance of Vitamin A, in Liver (PMID 30368973)
- [1,2,4-triazole analog affects vitamin A metabolic process] which results in decreased abundance of Vitamin A, in Serum (PMID 30368973)
- 1,2,4-triazole analog affects vitamin E metabolic process, in Liver (PMID 30368973)
- 1,2,4-triazole analog affects vitamin E metabolic process, in Serum (PMID 30368973)
- [1,2,4-triazole analog affects vitamin E metabolic process] which results in decreased abundance of Vitamin E, in Liver (PMID 30368973)
- [1,2,4-triazole analog affects vitamin E metabolic process] which results in increased abundance of Vitamin E, in Serum (PMID 30368973)
